MNXR205340: reaction in the MetaNetX namespace

Reaction: PMF (MNXM01) [side 1] + 17beta-Estradiol-3,4-quinone (MNXM150262) [side 1] = PMF (MNXM01) [side 2] + 17beta-Estradiol-3,4-quinone (MNXM150262) [side 2]
Mass and charge balanced. Transport between compartments.
Compounds:
- PMF (MNXM01; mnx:PMF), H, charge 1, SMILES [H+]
- 17beta-Estradiol-3,4-quinone (MNXM150262; chebi:174035), C18H22O3, charge 0, SMILES C[C@]12CC[C@H]3C4=C(CC[C@@H]3[C@H]1CC[C@@H]2O)C(=O)C(=O)C=C4

The same reaction in each source database:
- VMH HMR_2094: h [cytosol] + 17beta-estradiol-3,4-quinone [cytosol] => h [mitochondrion] + 17beta-estradiol-3,4-quinone [mitochondrion]
